Organism: Mus musculus
Source: PhosphoSitePlus regulatory sites

Modified sites with a known effect (9):
- S25 phosphorylation: LEKTDLDsGGFGKVS | domain PK_Tyr_Ser-Thr | function: enzymatic activity, inhibited; phosphorylation | note: inhibits phosphorylation of itself at S166 | PMID 36707047
- S166 phosphorylation: VASFKTWsKLTKEKD | domain PK_Tyr_Ser-Thr | function: molecular association, regulation; phosphorylation; enzymatic activity, induced | process: carcinogenesis, inhibited; apoptosis, induced; autophagy, inhibited; transcription, induced; signaling pathway regulation | protein binding: TNF-R1 (induced) | note: induces phosphorylation of TFEB thus inhibiting lipophagy | PMID 28701375; 32094226; 32366830; 33273695; 33914027; 34665642; 34990405; 35430614; 37931656
- S321 phosphorylation: PVLQRMFsLQHDCVP | function: molecular association, regulation; enzymatic activity, inhibited; enzymatic activity, induced | process: apoptosis, inhibited | protein binding: RIPK3 (disrupted); CASP8 (disrupted); RIPK3 (induced); FADD (disrupted) | PMID 28506461; 28842570; 28920954; 32366830; 34990405
- S332 phosphorylation: DCVPLPPsRSNSEQP | function: molecular association, regulation; enzymatic activity, induced | protein binding: RIPK3 (induced) | note: necroptosis | PMID 28842570
- S334 phosphorylation: VPLPPSRsNSEQPGS | function: molecular association, regulation; enzymatic activity, induced | protein binding: RIPK3 (induced) | note: necroptosis | PMID 28842570
- S336 phosphorylation: LPPSRSNsEQPGSLH | function: molecular association, regulation; enzymatic activity, induced | process: apoptosis, inhibited | protein binding: RIPK3 (induced) | PMID 28842570; 28920952; 28920954
- K376 ubiquitylation: NDRSVQAkLQEEASY | function: molecular association, regulation; ubiquitination; intracellular localization; enzymatic activity, inhibited; phosphorylation | process: apoptosis, inhibited; signaling pathway regulation | protein binding: IKKB (induced); SHARPIN (induced); RNF31 (induced) | note: induces phosphorylation of IkBa, RelA/p65, JNK, and p38, translocation of p65, regulates NF-kB and MAPK signaling; promotes NF-?B activation ;  NF-?B activation upon TNF treatment, K376-mediated RIPK1 ubiquitination is critical for restraining cell death and inflammation during postnatal development | PMID 31519886; 31519887; 32999468
- Y383 phosphorylation: KLQEEASyHAFGIFA | function: molecular association, regulation; enzymatic activity, inhibited; phosphorylation | process: apoptosis, inhibited | protein binding: MAPKAPK2 (induced) | note: induces MK2 phosphorylation | PMID 36329033
- K612 ubiquitylation: ERDGLKEkVYQMLQK | domain Death | function: ubiquitination; enzymatic activity, induced | process: apoptosis, induced | protein binding: FADD (induced); CASP8 (induced) | note: Ripk1 K612R/K612R mice develop adult-onset intestinal in?ammation and splenomegaly, antibiotics rescues spontaneous gut in?ammation of RIPK1 K612R mutant mice;  RDA  (RIPK1 kinase dependent apoptosis) and necroptosis in response to TNFR1 signaling, p-IKKa/?, p-ERK1/2, p-JNK, and p-P38 were decreased in TNFa stimulated Ripk1K612R/K612R MEFs ; K627 localized in DD is a key ubiquitination site that can regulate the overall ubiquitination pattern of RIPK; cells stimulated by T/S and T/5Z-7;   K627 in hRIPK1 is important for RIPK1 homodimerization | PMID 33311474

Protein: Ripk1 (receptor (TNFRSF)-interacting serine-threonine kinase 1)
Protein type: EC 2.7.11.1; KINASE; Kinase, protein; Protein kinase, Ser/Thr (non-receptor); Protein kinase, TKL
UniProt: Q60855
